MNXR119312: kojibiose phosphorylase

Reaction: beta-D-glucose 1-phosphate + alpha,alpha-trehalose = selaginose + phosphate
Mass and charge balanced.
EC numbers: 2.4.1.230 (kojibiose phosphorylase)

The same reaction in each source database:
- MetaCyc RXN-15358: selaginose + phosphate = alpha,alpha-trehalose + beta-D-glucopyranose 1-phosphate
- ModelSEED rxn43770: Phosphate + 2-O-alpha-D-glucosyl trehalose = beta-D-Glucose 1-phosphate + TRHL
